Dolichol-phosphate mannosyltransferase (gene DPM1, UniProt O60762, HMDBP00384, locus 20q13.13); also called DPM synthase, Dolichol-phosphate mannose synthase, Dolichyl-phosphate beta-D-mannosyltransferase, MPD synthase, Mannose-P-dolichol synthase

Organism: Homo sapiens
Type: enzyme
EC: 2.4.1.83
Location: Endoplasmic reticulum
General function: Cell wall/membrane/envelope biogenesis
Specific function: Transfers mannose from GDP-mannose to dolichol monophosphate to form dolichol phosphate mannose (Dol-P-Man) which is the mannosyl donor in pathways leading to N-glycosylation, glycosyl phosphatidylinositol membrane anchoring, and O-mannosylation of proteins.
Domains: Glycos_transf_2 (PF00535)

Reactions
reaction R01009 (experimental data)

Pathways
N-Glycan biosynthesis (map00510); protein glycosylation

Associated metabolites
Dolichol phosphate; Dolichol-20; Dolichyl phosphate D-mannose; Guanosine diphosphate mannose; Guanosine diphosphate; Dolichyl beta-D-mannosyl phosphate

Gene Ontology
Biological process: protein N-linked glycosylation via asparagine; dolichol-linked oligosaccharide biosynthetic process; protein O-linked mannosylation; GDP-mannose metabolic process; dolichol metabolic process; C-terminal protein lipidation; GPI anchor biosynthetic process
Cellular component: dolichol-phosphate-mannose synthase complex; endoplasmic reticulum membrane
Molecular function: dolichyl-phosphate beta-D-mannosyltransferase activity; alcohol binding; dolichyl-phosphate-mannose-protein mannosyltransferase activity; mannose binding

References
PMID 14702039, PMID 15489334, PMID 19608861, PMID 18691976, PMID 19369195, PMID 17081983, PMID 19413330, PMID 11780052, PMID 9535917, PMID 9223280, PMID 19007248, PMID 10642597, PMID 10642602, PMID 15669674